Pathway figure: HTLV-1 and apoptotic signaling pathways
Paper: The modulation of apoptosis by oncogenic viruses. Alma Mariana Fuentes-González, et al. Virol J. 2013;10:182-182. PMC3691765, Figure 4
Possible Homo sapiens genes, matched automatically to the figure's text: AR, BID, BAD, BAX

Caption: HTLV-1 and apoptotic signaling pathways. A) The HTLV-1 viral genome. The genome consists of a single- positive strand of RNA. The long terminal repeats (LTRs) flank the ORF (boxes) of the structural (orange, red, yellow and pink) and the nonstructural (blue, green) viral proteins. B) Main death pathways controlled by HTLV-1 proteins. In infected cells receptor-mediated death (through CD95/Fas) is inhibited by a Tax/NF-kB-mediated upregulation of c-FLIP and IAPs. The PI3K-AKT pathway, also activated by Tax, acts by inhibiting the pro-apoptotic protein Bad and by activating the NF-kB pathway. The accessory proteins, p12 and p13, regulate Bcl-2 and caspases 3 and 9, and also ROS production by mitochondria.
